Pathway: urea degradation
Organism: Thioalkalivibrio sulfidiphilus (strain HL-EbGR7)

Class: Nitrogen metabolism

Sub-pathway: CO(2) and NH(3) from urea (urease route)
Step 1 of 1: Urease subunit gamma, gene ureA (Tgr7_3102), UniProt B8GQ24, EC 3.5.1.5
  urea + 2 H2O + H(+) = hydrogencarbonate + 2 NH4(+) [RHEA:20557]
  Location: Cytoplasm
  Evidence for the pathway: by sequence model
Step 1 of 1: Urease subunit beta, gene ureB (Tgr7_3103), UniProt B8GQ25, EC 3.5.1.5
  urea + 2 H2O + H(+) = hydrogencarbonate + 2 NH4(+) [RHEA:20557]
  Location: Cytoplasm
  Evidence for the pathway: by sequence model
